SB 203580 (part 5 of 6)
Homo sapiens, Comparative Toxicogenomics Database, MeSH C093642

- SB 203580 inhibits the reaction [Formaldehyde results in decreased expression of PRDX2 protein] (PMID 20347000)
- [SB 203580 co-treated with Quercetin] results in increased phosphorylation of PRKAA1 protein (PMID 24535669)
- [PSEN1 protein affects the susceptibility to SB 203580] affects the reaction [Cycloheximide results in decreased expression of RBPJ protein] (PMID 22302987)
- SB 203580 inhibits the reaction [4-(N-methyl-N-nitrosamino)-1-(3-pyridyl)-1-butanone results in increased activity of PTGS2 protein] (PMID 18805435)
- SB 203580 inhibits the reaction [Aflatoxin B1 results in increased expression of PTGS2 protein] (PMID 27818125)
- SB 203580 inhibits the reaction [Aspirin results in decreased degradation of PTGS2 mRNA] (PMID 14742690)
- SB 203580 inhibits the reaction [Aspirin results in increased expression of PTGS2 mRNA] (PMID 14742690)
- SB 203580 inhibits the reaction [Aspirin results in increased expression of PTGS2 protein] (PMID 14742690)
- SB 203580 inhibits the reaction [Benzene results in increased expression of PTGS2 protein] (PMID 21801798)
- SB 203580 inhibits the reaction [Ceramides results in increased expression of PTGS2 protein] (PMID 23495037)
- SB 203580 inhibits the reaction [Chlorpyrifos results in increased expression of PTGS2 protein] (PMID 23416140)
- SB 203580 inhibits the reaction [epigallocatechin gallate results in increased expression of PTGS2 protein] (PMID 15210717)
- SB 203580 inhibits the reaction [Lapatinib inhibits the reaction [sodium arsenite results in increased expression of PTGS2 protein]] (PMID 32890875)
- SB 203580 inhibits the reaction [manganese chloride results in increased expression of PTGS2 protein] (PMID 19084589)
- SB 203580 inhibits the reaction [Melitten results in decreased expression of PTGS2 protein] (PMID 23110475)
- SB 203580 inhibits the reaction [methanandamide results in increased expression of PTGS2 mRNA] (PMID 11527419, 16330497)
- SB 203580 inhibits the reaction [[methanandamide results in increased expression of PTGS2 mRNA] which results in increased chemical synthesis of Dinoprostone] (PMID 11527419)
- SB 203580 inhibits the reaction [methylmercuric chloride results in increased expression of PTGS2 protein] (PMID 28958600)
- SB 203580 inhibits the reaction [[nickel sulfate co-treated with macrophage stimulatory lipopeptide 2] results in increased expression of PTGS2 protein] (PMID 20600219)
- SB 203580 inhibits the reaction [sodium arsenite results in increased expression of PTGS2 mRNA] (PMID 23376440)
- SB 203580 inhibits the reaction [sodium arsenite results in increased expression of PTGS2 protein] (PMID 23968725, 24961358)
- SB 203580 inhibits the reaction [Sodium Fluoride results in increased expression of PTGS2 protein] (PMID 19376214)
- SB 203580 inhibits the reaction [Styrene results in increased expression of PTGS2 protein] (PMID 21801798)
- SB 203580 inhibits the reaction [Tetradecanoylphorbol Acetate results in increased expression of PTGS2 mRNA] (PMID 19656660)
- SB 203580 inhibits the reaction [Tetradecanoylphorbol Acetate results in increased expression of PTGS2 protein] (PMID 17767925, 20004183)
- SB 203580 inhibits the reaction [Toluene results in increased expression of PTGS2 protein] (PMID 21801798)
- SB 203580 inhibits the reaction [VEGFA protein results in increased expression of PTGS2 mRNA] (PMID 18596194)
- SB 203580 inhibits the reaction [VEGFA protein results in increased expression of PTGS2 protein] (PMID 18596194)
- SB 203580 inhibits the reaction [Zinc results in increased expression of PTGS2 protein] (PMID 15980035)
- SB 203580 inhibits the reaction [ochratoxin A results in decreased expression of RAD51] (PMID 24525463)
- SB 203580 inhibits the reaction [Prodigiosin results in decreased expression of RAD51 mRNA] (PMID 22579953)
- SB 203580 inhibits the reaction [sodium arsenite affects the localization of RBM4 protein] (PMID 17284590)
- SB 203580 affects the reaction [sodium arsenite affects the expression of RELA protein] (PMID 29528074)
- SB 203580 inhibits the reaction [benzyloxycarbonylleucyl-leucyl-leucine aldehyde results in increased activity of RELA protein] (PMID 18457675)
- SB 203580 inhibits the reaction [chrysin results in increased activity of RELA protein] (PMID 18457675)
- SB 203580 inhibits the reaction [deoxynivalenol results in increased activity of RELA protein] (PMID 18599499)
- SB 203580 inhibits the reaction [ferruginol results in increased expression of RELA protein] (PMID 30086653)
- SB 203580 inhibits the reaction [Galactose affects the localization of RELA protein] (PMID 29412148)
- SB 203580 inhibits the reaction [[Iron-Dextran Complex results in increased abundance of Iron] which affects the localization of RELA protein] (PMID 33285147)
- SB 203580 inhibits the reaction [Mustard Gas results in increased phosphorylation of RELA protein] (PMID 22036725)
- SB 203580 inhibits the reaction [Paraquat results in increased phosphorylation of RELA protein] (PMID 38237652)
- SB 203580 inhibits the reaction [vanadyl sulfate results in increased activity of RELA protein] (PMID 10873158)
- SB 203580 inhibits the reaction [sodium arsenite results in increased activity of RPS6KA5 protein] (PMID 12547826)
- [U 0126 co-treated with SB 203580] inhibits the reaction [sodium arsenite results in increased activity of RPS6KA5 protein] (PMID 12547826)
- SB 203580 inhibits the reaction [Chenodeoxycholic Acid results in increased expression of SELE mRNA] (PMID 16582018)
- SB 203580 inhibits the reaction [Oxygen deficiency results in increased expression of SERPINH1 mRNA] (PMID 13679210)
- [SB 203580 co-treated with Quercetin] results in increased expression of SESN2 protein (PMID 24535669)
- SB 203580 inhibits the reaction [Hydrogen Peroxide affects the localization of SIRT1 protein] (PMID 25512378)
- SB 203580 inhibits the reaction [deoxynivalenol results in decreased expression of SLC10A2 mRNA] (PMID 37315771)
- SB 203580 inhibits the reaction [TGFB2 protein results in increased phosphorylation of SMAD3 protein] (PMID 18253093)
- SB 203580 inhibits the reaction [benz(a)anthracene results in increased expression of SNAI1 mRNA] (PMID 21635667)
- SB 203580 inhibits the reaction [benzo(k)fluoranthene results in increased expression of SNAI1 mRNA] (PMID 21635667)
- SB 203580 inhibits the reaction [indeno(1,2,3-cd)pyrene results in increased expression of SNAI1 mRNA] (PMID 21635667)
- SB 203580 inhibits the reaction [[sodium arsenite results in increased abundance of Arsenic] which results in increased expression of SNAI1 mRNA] (PMID 33396024)
- SB 203580 inhibits the reaction [[sodium arsenite results in increased abundance of Arsenic] which results in increased expression of SNAI1 protein] (PMID 33396024)
- SB 203580 inhibits the reaction [thymoquinone results in decreased expression of SNAI1 protein] (PMID 27060453)
- SB 203580 inhibits the reaction [[sodium arsenite results in increased abundance of Arsenic] which results in increased expression of SNAI2 protein] (PMID 33396024)
- SB 203580 inhibits the reaction [Resveratrol results in increased expression of SOX9] (PMID 24841706)
- SB 203580 inhibits the reaction [sodium arsenite affects the expression of SQSTM1 protein] (PMID 34861471)
- SB 203580 inhibits the reaction [Anisomycin results in increased phosphorylation of SRF protein] (PMID 12660819)
- SB 203580 inhibits the reaction [sodium arsenite results in increased phosphorylation of SRF protein] (PMID 12660819)
- SB 203580 inhibits the reaction [TGFB1 protein results in increased expression of SRF protein] (PMID 21712382)
- SB 203580 inhibits the reaction [sodium arsenite results in increased expression of SRRT protein] (PMID 26404762)
- SB 203580 inhibits the reaction [nickel sulfate results in increased phosphorylation of STAT1 protein] (PMID 20525893)
- SB 203580 inhibits the reaction [1,2,5,8-tetrahydroxy anthraquinone results in decreased phosphorylation of STAT3 protein] (PMID 33030807)
- SB 203580 inhibits the reaction [1,4-naphthoquinone analog results in decreased phosphorylation of STAT3 protein] (PMID 30871965)
- SB 203580 inhibits the reaction [Gallic Acid results in increased expression of SULT1A1 protein] (PMID 16308312)
- [pyrazolanthrone co-treated with SB 203580 co-treated with U 0126] inhibits the reaction [Isothiocyanates results in increased expression of TERT mRNA] (PMID 23382840)
- SB 203580 affects the reaction [deoxynivalenol affects the expression of TFF1 mRNA] (PMID 30854615)
- SB 203580 affects the reaction [deoxynivalenol affects the expression of TFF2 mRNA] (PMID 30854615)
- SB 203580 affects the reaction [deoxynivalenol affects the expression of TFF3 mRNA] (PMID 30854615)
- SB 203580 inhibits the reaction [Asbestos, Serpentine results in increased secretion of TGFB1 protein] (PMID 25358858)
- SB 203580 inhibits the reaction [nickel monoxide results in increased expression of TGFB1 protein] (PMID 35006638)
- SB 203580 inhibits the reaction [Fluorouracil results in increased expression of THBS1 mRNA] (PMID 18757417)
- SB 203580 inhibits the reaction [Dronabinol results in increased expression of TIMP1 protein] (PMID 18159069)
- SB 203580 inhibits the reaction [methanandamide results in increased expression of TIMP1 protein] (PMID 18159069)
- SB 203580 inhibits the reaction [thymoquinone results in increased expression of TIMP1 protein] (PMID 27060453)
- SB 203580 inhibits the reaction [thymoquinone results in increased expression of TIMP2 protein] (PMID 27060453)
- SB 203580 inhibits the reaction [Clopidogrel results in decreased expression of TJP1 protein] (PMID 23220562)
- 2-(2-amino-3-methoxyphenyl)-4H-1-benzopyran-4-one promotes the reaction [SB 203580 inhibits the reaction [Lead results in increased expression of and results in increased stability of TNF mRNA]] (PMID 21377791)
- [nickel monoxide co-treated with SB 203580] results in decreased expression of TNF protein (PMID 35006638)
- SB 203580 inhibits the reaction [2,2-dichloroacetyl chloride results in increased expression of TNF mRNA] (PMID 33930529)
- SB 203580 inhibits the reaction [Asbestos, Crocidolite results in increased expression of TNF mRNA] (PMID 18314537)
- SB 203580 inhibits the reaction [[Cadmium Chloride results in increased abundance of Cadmium] which results in increased expression of TNF mRNA] (PMID 30478740)
- SB 203580 inhibits the reaction [DDT results in increased expression of TNF mRNA] (PMID 15603917)
- SB 203580 inhibits the reaction [Lead results in increased expression of and results in increased stability of TNF mRNA] (PMID 21377791)
- SB 203580 inhibits the reaction [Lipopolysaccharides results in increased expression of TNF protein] (PMID 28629242)
- SB 203580 inhibits the reaction [Lipopolysaccharides results in increased secretion of TNF protein] (PMID 17698565)
- SB 203580 inhibits the reaction [Methotrexate results in decreased expression of TNF protein] (PMID 19100307)
- SB 203580 inhibits the reaction [Mustard Gas results in increased expression of TNF protein] (PMID 15251176, 20143454)
- SB 203580 inhibits the reaction [Mustard Gas results in increased secretion of TNF protein] (PMID 22036725)
- SB 203580 inhibits the reaction [nickel monoxide results in increased expression of TNF protein] (PMID 35006638)
- SB 203580 inhibits the reaction [nickel sulfate results in increased expression of TNF protein] (PMID 35499276)
- SB 203580 inhibits the reaction [nonylphenol results in increased expression of and results in increased secretion of TNF protein] (PMID 24039973)
- SB 203580 inhibits the reaction [nonylphenol results in increased expression of TNF] (PMID 20056579)
- SB 203580 inhibits the reaction [Poly I-C results in increased secretion of TNF protein] (PMID 17698565, 20932985)
- SB 203580 inhibits the reaction [Shiga Toxin results in increased expression of TNF protein] (PMID 11675405)
- SB 203580 inhibits the reaction [[Tetradecanoylphorbol Acetate co-treated with Calcimycin] results in increased expression of TNF mRNA] (PMID 23535185)
- SB 203580 inhibits the reaction [Tetradecanoylphorbol Acetate results in increased expression of TNF mRNA] (PMID 16091123)
- SB 203580 promotes the reaction [2-(2-amino-3-methoxyphenyl)-4H-1-benzopyran-4-one inhibits the reaction [Lead results in increased expression of and results in increased stability of TNF mRNA]] (PMID 21377791)
- SB 203580 promotes the reaction [bufalin results in increased expression of TNF mRNA] (PMID 10712238)
- SB 203580 promotes the reaction [Zymosan results in increased secretion of TNF protein] (PMID 17698565)
- SB 203580 inhibits the reaction [CSC-3436 results in increased expression of TNFRSF10B protein] (PMID 34599545)
- SB 203580 promotes the reaction [[Estradiol co-treated with Progesterone] results in decreased expression of TNFRSF11B mRNA] (PMID 20660070)
- SB 203580 inhibits the reaction [[Cisplatin co-treated with fisetin] results in increased phosphorylation of TP53 protein] (PMID 21216935)
- SB 203580 inhibits the reaction [Curcumin results in increased phosphorylation of TP53 protein] (PMID 19020741)
- SB 203580 inhibits the reaction [icaritin results in increased phosphorylation of TP53 protein] (PMID 38431053)
- SB 203580 inhibits the reaction [Pyrogallol results in increased expression of TP53 protein] (PMID 20191265)
- SB 203580 inhibits the reaction [S-allylcysteine results in increased phosphorylation of TP53 protein] (PMID 31067004)
- SB 203580 inhibits the reaction [[sodium arsenite co-treated with Vitamin K 3] results in increased phosphorylation of TP53 protein] (PMID 19082730)
- SB 203580 inhibits the reaction [sodium arsenite results in increased expression of TP53 protein] (PMID 15734884)
- SB 203580 inhibits the reaction [Sulindac affects the localization of TP53 protein] (PMID 17136320)
- SB 203580 inhibits the reaction [Etoposide affects the localization of TPP2 protein] (PMID 20643100)
- SB 203580 inhibits the reaction [[sodium arsenite results in increased abundance of Arsenic] which results in increased expression of TWIST1 mRNA] (PMID 33396024)
- SB 203580 inhibits the reaction [[sodium arsenite results in increased abundance of Arsenic] which results in increased expression of TWIST1 protein] (PMID 33396024)
- SB 203580 inhibits the reaction [thymoquinone results in decreased expression of TWIST1 protein] (PMID 27060453)
- SB 203580 inhibits the reaction [[Cadmium Chloride results in increased abundance of Cadmium] which results in increased expression of TXNRD1 protein] (PMID 30478740)
- SB 203580 inhibits the reaction [salinomycin results in increased expression of TYMP mRNA] (PMID 30796972)
- SB 203580 promotes the reaction [[tanespimycin co-treated with salinomycin] results in decreased expression of TYMP mRNA] (PMID 30796972)
- SB 203580 inhibits the reaction [Cannabidiol results in increased activity of TYR protein] (PMID 28601556)
- SB 203580 inhibits the reaction [Cannabidiol results in increased expression of TYR mRNA] (PMID 28601556)
- SB 203580 inhibits the reaction [Cannabidiol results in increased expression of TYRP1 mRNA] (PMID 28601556)
- SB 203580 inhibits the reaction [chrysin results in increased expression of UGT1A1 mRNA] (PMID 17256720)
- SB 203580 inhibits the reaction [cyanoginosin LR results in increased phosphorylation of VASP protein] (PMID 24677693)
- SB 203580 inhibits the reaction [Chenodeoxycholic Acid results in increased expression of VCAM1 mRNA] (PMID 16582018)
- SB 203580 inhibits the reaction [melamine results in increased expression of VCAM1 mRNA] (PMID 22915474)
- SB 203580 inhibits the reaction [4-(3-(2-propyl-3-hydroxy-4-acetyl)phenoxy)propyloxyphenoxy acetic acid results in increased expression of VEGFA mRNA] (PMID 18599600)
- SB 203580 inhibits the reaction [4-(3-(2-propyl-3-hydroxy-4-acetyl)phenoxy)propyloxyphenoxy acetic acid results in increased expression of VEGFA protein] (PMID 18599600)
- SB 203580 inhibits the reaction [4-tert-octylphenol results in increased secretion of VEGFA protein] (PMID 18252963)
- SB 203580 inhibits the reaction [butylbenzyl phthalate results in increased secretion of VEGFA protein] (PMID 18252963)
- SB 203580 inhibits the reaction [Dieldrin results in increased secretion of VEGFA protein] (PMID 18252963)
- SB 203580 inhibits the reaction [Estradiol results in increased secretion of VEGFA protein] (PMID 18252963)
- SB 203580 inhibits the reaction [Genistein results in increased secretion of VEGFA protein] (PMID 18252963)
- SB 203580 inhibits the reaction [Lapatinib inhibits the reaction [sodium arsenite results in increased expression of VEGFA protein]] (PMID 32890875)
- SB 203580 inhibits the reaction [Melitten results in decreased expression of VEGFA protein] (PMID 23110475)
- SB 203580 inhibits the reaction [Oxygen deficiency results in increased expression of VEGFA mRNA] (PMID 13679210)
- SB 203580 inhibits the reaction [sodium arsenite results in increased expression of VEGFA mRNA] (PMID 12482858)
- SB 203580 inhibits the reaction [sodium arsenite results in increased expression of VEGFA protein] (PMID 23968725)
- SB 203580 inhibits the reaction [Troglitazone results in increased expression of VEGFA mRNA] (PMID 18599600)
- SB 203580 inhibits the reaction [Troglitazone results in increased expression of VEGFA protein] (PMID 18599600)
- SB 203580 inhibits the reaction [Amiodarone results in increased expression of VIM mRNA] (PMID 31071512)
- SB 203580 inhibits the reaction [Amiodarone results in increased expression of VIM protein] (PMID 31071512)
- SB 203580 inhibits the reaction [cyanoginosin LR results in increased phosphorylation of VIM protein] (PMID 22960429)
- SB 203580 inhibits the reaction [[sodium arsenite results in increased abundance of Arsenic] which results in increased expression of VIM mRNA] (PMID 33396024)
- SB 203580 inhibits the reaction [[sodium arsenite results in increased abundance of Arsenic] which results in increased expression of VIM protein] (PMID 33396024)
- SB 203580 inhibits the reaction [Tetrachlorodibenzodioxin results in increased expression of VIM protein] (PMID 26971374)
- SB 203580 inhibits the reaction [isoeugenol results in increased expression of ZFP36 protein] (PMID 21969073)

Effects on cell and tissue processes:
- SB 203580 inhibits the reaction [Arsenic Trioxide results in increased apoptotic DNA fragmentation], in Lung, Epithelial Cells, Cell Line, Transformed (PMID 34303041)
- PARP1 mutant form promotes the reaction [SB 203580 inhibits the reaction [[Arsenic Trioxide co-treated with phytosphingosine] results in increased apoptotic process]], in U937 Cells (PMID 17237268)
- [SB 203580 co-treated with 2-(4-morpholinyl)-8-phenyl-4H-1-benzopyran-4-one] inhibits the reaction [Cadmium results in increased apoptotic process], in Embryonic Stem Cells, Myocytes, Cardiac, Cells, Cultured (PMID 29993192)
- [SB 203580 co-treated with Doxorubicin] results in increased apoptotic process, in Stomach, Cell Line, Tumor (PMID 31843629)
- SB 203580 inhibits the reaction [[Arsenic Trioxide co-treated with phytosphingosine] results in increased apoptotic process], in U937 Cells (PMID 17237268)
- SB 203580 inhibits the reaction [Arsenic Trioxide promotes the reaction [Sulindac results in increased apoptotic process]], in Lung, Cell Line, Tumor (PMID 18636201)
- SB 203580 inhibits the reaction [Arsenic Trioxide results in increased apoptotic process], in K562 Cells (PMID 12296996)
- SB 203580 inhibits the reaction [Arsenic Trioxide results in increased apoptotic process], in U937 Cells (PMID 11304686)
- SB 203580 inhibits the reaction [Arsenic Trioxide results in increased apoptotic process], in Prostate, Cell Line, Tumor (PMID 23926672)
- SB 203580 inhibits the reaction [Cadmium results in increased apoptotic process], in Embryonic Stem Cells, Myocytes, Cardiac, Cells, Cultured (PMID 29993192)
- SB 203580 inhibits the reaction [Calcitriol results in increased apoptotic process], in Larynx, Cell Line, Tumor (PMID 19624893)
- SB 203580 inhibits the reaction [Canertinib promotes the reaction [Gemcitabine results in increased apoptotic process]], in Breast, Cell Line, Tumor (PMID 11278435)
- SB 203580 inhibits the reaction [cyanoginosin LR results in increased apoptotic process], in HEK293 Cells (PMID 17369605)
- SB 203580 inhibits the reaction [Desipramine results in increased apoptotic process], in Cell Line, Tumor (PMID 18986328)
- SB 203580 inhibits the reaction [Emodin results in increased apoptotic process], in Hep G2 Cells (PMID 27032576)
- SB 203580 inhibits the reaction [Estradiol results in increased apoptotic process], in Aorta, Muscle, Smooth, Vascular, Cells, Cultured (PMID 12967334)
- SB 203580 inhibits the reaction [Gemcitabine results in increased apoptotic process], in Pancreas, Cell Line, Tumor (PMID 15003513)
- SB 203580 inhibits the reaction [Homocysteine results in increased apoptotic process], in Umbilical Veins, Endothelial Cells (PMID 19767766)
- SB 203580 inhibits the reaction [Homocysteine results in increased apoptotic process], in Blood, Endothelial Cells (PMID 20018284)
- SB 203580 inhibits the reaction [Morphine promotes the reaction [gp120 protein, Human immunodeficiency virus 1 results in increased apoptotic process]], in Aborted Fetus, Brain, Neurons, Cells, Cultured (PMID 15717263)
- SB 203580 inhibits the reaction [N-(2-(4-bromocinnamylamino)ethyl)-5-isoquinolinesulfonamide inhibits the reaction [Dinoprostone results in decreased apoptotic process]], in Caco-2 Cells (PMID 17640974)
- SB 203580 inhibits the reaction [nickel sulfate results in increased apoptotic process], in Human Umbilical Vein Endothelial Cells (PMID 35499276)
- SB 203580 inhibits the reaction [nitrofen results in increased apoptotic process], in Alveolar Epithelial Cells, Cell Line, Tumor (PMID 17439724)
- SB 203580 inhibits the reaction [Paroxetine results in increased apoptotic process], in Bone and Bones, Cell Line, Tumor (PMID 17174998)
- SB 203580 inhibits the reaction [Quercetin results in increased apoptotic process], in HCT116 Cells (PMID 24535669)
- SB 203580 inhibits the reaction [Rotenone results in increased apoptotic process], in Breast, Cell Line, Tumor (PMID 19777565)
- SB 203580 inhibits the reaction [S-allylcysteine results in increased apoptotic process], in Hep G2 Cells (PMID 31067004)
- SB 203580 inhibits the reaction [Sulindac promotes the reaction [Arsenic Trioxide results in increased apoptotic process]], in Lung, Cell Line, Tumor (PMID 18636201)
- SB 203580 inhibits the reaction [Sulindac results in increased apoptotic process], in Myeloid Cells, Cell Line, Tumor (PMID 17136320)
- SB 203580 inhibits the reaction [TNFSF10 protein results in increased apoptotic process], in HeLa Cells (PMID 11852102)
- SB 203580 inhibits the reaction [Tretinoin results in increased apoptotic process], in Esophagus, Epithelium, Cell Line, Tumor (PMID 16935849)
- SB 203580 promotes the reaction [Arsenic Trioxide results in increased apoptotic process], in Bone Marrow, Myeloid Cells, Cell Line, Tumor (PMID 12239215)
- SB 203580 promotes the reaction [Arsenic Trioxide results in increased apoptotic process], in Bone Marrow, Cell Line, Tumor (PMID 16818652)
- SB 203580 promotes the reaction [Dexamethasone results in increased apoptotic process], in Eosinophils, Cells, Cultured (PMID 11012613)
- SB 203580 promotes the reaction [PARP1 mutant form inhibits the reaction [[Arsenic Trioxide co-treated with phytosphingosine] results in increased apoptotic process]], in U937 Cells (PMID 17237268)
- SB 203580 results in decreased apoptotic process, in B-Lymphocytes, Cells, Cultured (PMID 9647221)
- SB 203580 inhibits the reaction [Sodium Selenite results in increased autophagy], in Colon, Fibroblasts, Cells, Cultured (PMID 25204997)
- SB 203580 inhibits the reaction [Cadmium affects cardiac muscle cell action potential], in Embryonic Stem Cells, Myocytes, Cardiac, Cells, Cultured (PMID 29993192)
- SB 203580 inhibits the reaction [[ADIPOQ protein results in increased expression of CXCL1 protein] which results in increased cell chemotaxis], in Jaw, Bone Marrow, Mesenchymal Stem Cells (PMID 28176455)
- SB 203580 inhibits the reaction [[ADIPOQ protein results in increased expression of CXCL8 protein] which results in increased cell chemotaxis], in Jaw, Bone Marrow, Mesenchymal Stem Cells (PMID 28176455)
- SB 203580 inhibits the reaction [Decitabine results in decreased cell cycle], in Tumor Cells, Cultured (PMID 12859993)
- SB 203580 inhibits the reaction [Diclofenac analog results in increased cell death], in Monocytes (PMID 24104198)
- SB 203580 inhibits the reaction [Tamoxifen results in increased cell death], in Ovary, Cell Line, Tumor (PMID 14645110)
- SB 203580 inhibits the reaction [Butyrates results in increased cell differentiation], in K562 Cells (PMID 11520601)
- SB 203580 inhibits the reaction [Butyrates results in increased cell differentiation], in HT29 Cells (PMID 11520601)
- SB 203580 inhibits the reaction [Butyrates results in increased cell differentiation], in Pancreas, Cell Line, Tumor (PMID 11520601)
- SB 203580 inhibits the reaction [Sodium Chloride results in increased cell differentiation], in Pancreas, Cell Line, Tumor (PMID 11520601)
